Text mining of the figure suggests these Homo sapiens genes: BAX, BBC3, PMAIP1, TP53, GADD45A

Caption: Existence of two branches in the p53 pathway allows pharmacological dissection of different p53 activities. By selective blocking of the mitochondrial branch of the pathway (by PFTμ) can protect from lethal hematopoietic radiation syndrome without affecting transactivation-mediated functions of p53 (growth arrest at cell cycle checkpoints, DNA repair, etc.), thus preserving tissue protective functions of p53. For details, see .
Paper: Pathologies Associated with the p53 Response. Andrei V. Gudkov, et al. Cold Spring Harb Perspect Biol. 2010 Jul;2(7):a001180. PMC2890204, F6
Pathway figure: Existence of two branches in the p53 pathway allows pharmacological dissection of different p53 activities
